pentose phosphate pathway (non-oxidative branch) I (MetaCyc pathway; reactions matched in BKMS-react)

- transketolase (EC 2.2.1.1) [Homo sapiens TKTL1, TKTL2, TKT; Mus musculus Tktl1, Tktl2, Tkt; Saccharomyces cerevisiae S288C TKL1, TKL2; Escherichia coli K-12 tktA, tktB; Arabidopsis thaliana TKL-1, TKL-2; Bacillus subtilis subsp. subtilis str. 168 tkt]; formaldehyde transketolase (EC 2.2.1.3): sedoheptulose 7-phosphate + D-glyceraldehyde 3-phosphate = D-ribose 5-phosphate + D-xylulose 5-phosphate
   note: TPP-dependent enzyme (see R06863+R06861); natural substrates
   ids: KEGG R01641; MetaCyc 1TRANSKETO-RXN; BRENDA BR43957,BS320211
- transketolase (EC 2.2.1.1) [Homo sapiens TKTL1, TKTL2, TKT; Mus musculus Tktl1, Tktl2, Tkt; Saccharomyces cerevisiae S288C TKL1, TKL2; Escherichia coli K-12 tktA, tktB; Arabidopsis thaliana TKL-1, TKL-2; Bacillus subtilis subsp. subtilis str. 168 tkt]; transaldolase (EC 2.2.1.2) [Homo sapiens TALDO1; Mus musculus Taldo1; Saccharomyces cerevisiae S288C TAL1, NQM1; Escherichia coli K-12 talA, talB; Bacillus subtilis subsp. subtilis str. 168 tal]: sedoheptulose 7-phosphate + D-glyceraldehyde 3-phosphate = D-erythrose 4-phosphate + D-fructose 6-phosphate
   note: natural substrates
   ids: KEGG R01827,R08575; MetaCyc TRANSALDOL-RXN; SABIO-RK 8744; BRENDA BR43958,BS409136
- ribose-5-phosphate isomerase (EC 5.3.1.6) [Homo sapiens RPIA; Mus musculus Rpia; Saccharomyces cerevisiae S288C RKI1; Escherichia coli K-12 rpiA, rpiB; Arabidopsis thaliana RPI1, RPI2, RPI3, RPI4]: D-Ribose 5-phosphate = D-ribulose 5-phosphate
   note: natural substrates
   ids: KEGG R01056; MetaCyc RIB5PISOM-RXN; BRENDA BR237
- transketolase (EC 2.2.1.1) [Homo sapiens TKTL1, TKTL2, TKT; Mus musculus Tktl1, Tktl2, Tkt; Saccharomyces cerevisiae S288C TKL1, TKL2; Escherichia coli K-12 tktA, tktB; Arabidopsis thaliana TKL-1, TKL-2; Bacillus subtilis subsp. subtilis str. 168 tkt]; formaldehyde transketolase (EC 2.2.1.3): D-xylulose 5-phosphate + D-erythrose 4-phosphate = D-fructose 6-phosphate + D-glyceraldehyde 3-phosphate
   note: natural substrates
   ids: KEGG R01067,R01830; MetaCyc 2TRANSKETO-RXN; SABIO-RK 1337; BRENDA BS320170,BS320221,BS434641
- ribulose-phosphate 3-epimerase (EC 5.1.3.1) [Homo sapiens RPEL1, RPE; Mus musculus Rpe; Saccharomyces cerevisiae S288C RPE1; Escherichia coli K-12 rpe; Arabidopsis thaliana RPE; Bacillus subtilis subsp. subtilis str. 168 rpe]; D-erythrulose 4-phosphate isomerase (EC 5.3.1.34): D-ribulose 5-phosphate = D-xylulose 5-phosphate
   note: natural substrates
   ids: KEGG R01529; MetaCyc RIBULP3EPIM-RXN; SABIO-RK 62; BRENDA BR184
Gene names in square brackets are Swiss-Prot proteins with that EC number.